# polycystin calcium
Organism: Homo sapiens
Source: Almen2009, functional category of intercellular communication
Parent category: ion channel

Members (4):
PKD1, PKD1L1, PKD1L2, PKD1L3